Target: OR4C6
Organism: Homo sapiens
Identifier: Q8NH72
Protein name: Olfactory receptor 4C6

Regulation collected from pathway and interaction resources:
- E2F4 (Transcription factor E2F4) regulates transcription of OR4C6 [HTRIdb; PMID 17531812]

Intercellular roles and location: cell surface, plasma membrane, receptor, transmembrane